Ozone (part 3 of 46)
Homo sapiens, Comparative Toxicogenomics Database, MeSH D010126

- [Volatile Organic Compounds co-treated with Ozone] results in increased oxidation of AP1B1 mRNA (PMID 32699268)
- [Acrolein co-treated with methacrylaldehyde co-treated with alpha-pinene co-treated with Ozone] results in increased oxidation of AP1G1 mRNA (PMID 32699268)
- [Air Pollutants results in increased abundance of [Acrolein co-treated with methacrylaldehyde co-treated with alpha-pinene co-treated with Ozone]] which results in increased oxidation of AP1G1 mRNA (PMID 32699268)
- [Volatile Organic Compounds co-treated with Ozone] results in increased oxidation of AP1G1 mRNA (PMID 32699268)
- [Acrolein co-treated with methacrylaldehyde co-treated with alpha-pinene co-treated with Ozone] results in increased oxidation of AP1G2 mRNA (PMID 32699268)
- [Air Pollutants results in increased abundance of [Acrolein co-treated with methacrylaldehyde co-treated with alpha-pinene co-treated with Ozone]] which results in increased oxidation of AP1G2 mRNA (PMID 32699268)
- [Volatile Organic Compounds co-treated with Ozone] results in increased oxidation of AP1G2 mRNA (PMID 32699268)
- [Acrolein co-treated with methacrylaldehyde co-treated with alpha-pinene co-treated with Ozone] results in increased oxidation of AP1S1 mRNA (PMID 32699268)
- [Air Pollutants results in increased abundance of [Acrolein co-treated with methacrylaldehyde co-treated with alpha-pinene co-treated with Ozone]] which results in increased oxidation of AP1S1 mRNA (PMID 32699268)
- [Volatile Organic Compounds co-treated with Ozone] results in increased oxidation of AP1S1 mRNA (PMID 32699268)
- [Air Pollutants results in increased abundance of Ozone] which affects the expression of AP1S3 mRNA (PMID 35430440)
- [Acrolein co-treated with methacrylaldehyde co-treated with alpha-pinene co-treated with Ozone] results in increased oxidation of AP2A1 mRNA (PMID 32699268)
- [Air Pollutants results in increased abundance of [Acrolein co-treated with methacrylaldehyde co-treated with alpha-pinene co-treated with Ozone]] which results in increased oxidation of AP2A1 mRNA (PMID 32699268)
- [Air Pollutants results in increased abundance of Ozone] which affects the expression of AP2A1 mRNA (PMID 35430440)
- [Volatile Organic Compounds co-treated with Ozone] results in increased oxidation of AP2A1 mRNA (PMID 32699268)
- [Acrolein co-treated with methacrylaldehyde co-treated with alpha-pinene co-treated with Ozone] results in increased oxidation of AP2A2 mRNA (PMID 32699268)
- [Air Pollutants results in increased abundance of [Acrolein co-treated with methacrylaldehyde co-treated with alpha-pinene co-treated with Ozone]] which results in increased oxidation of AP2A2 mRNA (PMID 32699268)
- [Air Pollutants results in increased abundance of Ozone] which affects the expression of AP2A2 mRNA (PMID 35430440)
- [Volatile Organic Compounds co-treated with Ozone] results in increased oxidation of AP2A2 mRNA (PMID 32699268)
- [Acrolein co-treated with methacrylaldehyde co-treated with Ozone] results in increased oxidation of AP2B1 mRNA (PMID 32845096)
- [Acrolein co-treated with methacrylaldehyde co-treated with alpha-pinene co-treated with Ozone] results in increased oxidation of AP2M1 mRNA (PMID 32699268)
- [Acrolein co-treated with methacrylaldehyde co-treated with Ozone] results in increased oxidation of AP2M1 mRNA (PMID 32845096)
- [Air Pollutants results in increased abundance of [Acrolein co-treated with methacrylaldehyde co-treated with alpha-pinene co-treated with Ozone]] which results in increased oxidation of AP2M1 mRNA (PMID 32699268)
- [Volatile Organic Compounds co-treated with Ozone] results in increased oxidation of AP2M1 mRNA (PMID 32699268)
- [Acrolein co-treated with methacrylaldehyde co-treated with alpha-pinene co-treated with Ozone] results in increased oxidation of AP3D1 mRNA (PMID 32699268)
- [Air Pollutants results in increased abundance of [Acrolein co-treated with methacrylaldehyde co-treated with alpha-pinene co-treated with Ozone]] which results in increased oxidation of AP3D1 mRNA (PMID 32699268)
- [Air Pollutants results in increased abundance of Ozone] which affects the expression of AP3D1 mRNA (PMID 35430440)
- [Volatile Organic Compounds co-treated with Ozone] results in increased oxidation of AP3D1 mRNA (PMID 32699268)
- [Air Pollutants results in increased abundance of Ozone] which affects the expression of AP5B1 mRNA (PMID 35430440)
- [Acrolein co-treated with methacrylaldehyde co-treated with alpha-pinene co-treated with Ozone] affects the expression of AP5Z1 mRNA (PMID 32699268)
- [Air Pollutants results in increased abundance of [Acrolein co-treated with methacrylaldehyde co-treated with alpha-pinene co-treated with Ozone]] which affects the expression of AP5Z1 mRNA (PMID 32699268)
- [Air Pollutants results in increased abundance of Ozone] which affects the expression of AP5Z1 mRNA (PMID 35430440)
- [Volatile Organic Compounds co-treated with Ozone] affects the expression of AP5Z1 mRNA (PMID 32699268)
- [Acrolein co-treated with methacrylaldehyde co-treated with alpha-pinene co-treated with Ozone] results in decreased expression of APBB2 mRNA (PMID 32699268)
- [Air Pollutants results in increased abundance of [Acrolein co-treated with methacrylaldehyde co-treated with alpha-pinene co-treated with Ozone]] which results in decreased expression of APBB2 mRNA (PMID 32699268)
- [Volatile Organic Compounds co-treated with Ozone] results in decreased expression of APBB2 mRNA (PMID 32699268)
- [Acrolein co-treated with methacrylaldehyde co-treated with alpha-pinene co-treated with Ozone] results in increased expression of APBB3 mRNA (PMID 32699268)
- [Air Pollutants results in increased abundance of [Acrolein co-treated with methacrylaldehyde co-treated with alpha-pinene co-treated with Ozone]] which results in increased expression of APBB3 mRNA (PMID 32699268)
- [Air Pollutants results in increased abundance of Ozone] which affects the expression of APBB3 mRNA (PMID 35430440)
- [Volatile Organic Compounds co-treated with Ozone] results in increased expression of APBB3 mRNA (PMID 32699268)
- [Ozone results in increased abundance of Soot metabolite] which results in increased expression of APCS mRNA (PMID 28410501)
- [Acrolein co-treated with methacrylaldehyde co-treated with Ozone] results in increased oxidation of API5 mRNA (PMID 32845096)
- [Acrolein co-treated with methacrylaldehyde co-treated with alpha-pinene co-treated with Ozone] results in increased oxidation of APLP2 mRNA (PMID 32699268)
- [Air Pollutants results in increased abundance of [Acrolein co-treated with methacrylaldehyde co-treated with alpha-pinene co-treated with Ozone]] which results in increased oxidation of APLP2 mRNA (PMID 32699268)
- [Volatile Organic Compounds co-treated with Ozone] results in increased oxidation of APLP2 mRNA (PMID 32699268)
- [Air Pollutants results in increased abundance of Ozone] which affects the expression of APOBEC3A mRNA (PMID 35430440)
- [Air Pollutants results in increased abundance of Ozone] which affects the expression of APOBEC3G mRNA (PMID 35430440)
- [Air Pollutants results in increased abundance of Ozone] which affects the expression of APOBR mRNA (PMID 35430440)
- [Acrolein co-treated with methacrylaldehyde co-treated with alpha-pinene co-treated with Ozone] results in decreased expression of APOL3 mRNA (PMID 32699268)
- [Acrolein co-treated with methacrylaldehyde co-treated with Ozone] results in decreased expression of APOL3 mRNA (PMID 32845096)
- [Air Pollutants results in increased abundance of [Acrolein co-treated with methacrylaldehyde co-treated with alpha-pinene co-treated with Ozone]] which results in decreased expression of APOL3 mRNA (PMID 32699268)
- [Air Pollutants results in increased abundance of Ozone] which affects the expression of APOL3 mRNA (PMID 35430440)
- [Volatile Organic Compounds co-treated with Ozone] results in decreased expression of APOL3 mRNA (PMID 32699268)
- [Acrolein co-treated with methacrylaldehyde co-treated with alpha-pinene co-treated with Ozone] results in decreased expression of APOLD1 mRNA (PMID 32699268)
- [Air Pollutants results in increased abundance of [Acrolein co-treated with methacrylaldehyde co-treated with alpha-pinene co-treated with Ozone]] which results in decreased expression of APOLD1 mRNA (PMID 32699268)
- [Volatile Organic Compounds co-treated with Ozone] results in decreased expression of APOLD1 mRNA (PMID 32699268)
- [Acrolein co-treated with methacrylaldehyde co-treated with alpha-pinene co-treated with Ozone] results in increased expression of and results in increased oxidation of APP mRNA (PMID 32699268)
- [Acrolein co-treated with methacrylaldehyde co-treated with Ozone] results in increased oxidation of APP mRNA (PMID 32845096)
- [Air Pollutants results in increased abundance of [Acrolein co-treated with methacrylaldehyde co-treated with alpha-pinene co-treated with Ozone]] which results in increased expression of and results in increased oxidation of APP mRNA (PMID 32699268)
- [Volatile Organic Compounds co-treated with Ozone] results in increased expression of and results in increased oxidation of APP mRNA (PMID 32699268)
- [Acrolein co-treated with methacrylaldehyde co-treated with alpha-pinene co-treated with Ozone] results in increased oxidation of APTX mRNA (PMID 32699268)
- [Air Pollutants results in increased abundance of [Acrolein co-treated with methacrylaldehyde co-treated with alpha-pinene co-treated with Ozone]] which results in increased oxidation of APTX mRNA (PMID 32699268)
- [Volatile Organic Compounds co-treated with Ozone] results in increased oxidation of APTX mRNA (PMID 32699268)
- [Air Pollutants results in increased abundance of Ozone] which affects the expression of AQP9 mRNA (PMID 35430440)
- [Acrolein co-treated with methacrylaldehyde co-treated with alpha-pinene co-treated with Ozone] results in increased oxidation of AR mRNA (PMID 32699268)
- [Air Pollutants results in increased abundance of [Acrolein co-treated with methacrylaldehyde co-treated with alpha-pinene co-treated with Ozone]] which results in increased oxidation of AR mRNA (PMID 32699268)
- [Volatile Organic Compounds co-treated with Ozone] results in increased oxidation of AR mRNA (PMID 32699268)
- [Air Pollutants results in increased abundance of Ozone] which affects the expression of ARAF mRNA (PMID 35430440)
- [Acrolein co-treated with methacrylaldehyde co-treated with alpha-pinene co-treated with Ozone] results in decreased expression of and results in increased oxidation of ARAP1 mRNA (PMID 32699268)
- [Air Pollutants results in increased abundance of [Acrolein co-treated with methacrylaldehyde co-treated with alpha-pinene co-treated with Ozone]] which results in decreased expression of and results in increased oxidation of ARAP1 mRNA (PMID 32699268)
- [Air Pollutants results in increased abundance of Ozone] which affects the expression of ARAP1 mRNA (PMID 35430440)
- [[Ozone results in increased oxidation of dimethylselenide] which results in increased expression of ARAP1-AS1 mRNA] which results in increased expression of ARAP1 mRNA (PMID 33656867)
- [[Ozone results in increased oxidation of dimethylselenide] which results in increased expression of ARAP1-AS2 mRNA] which results in increased expression of ARAP1 mRNA (PMID 33656867)
- [Volatile Organic Compounds co-treated with Ozone] results in decreased expression of and results in increased oxidation of ARAP1 mRNA (PMID 32699268)
- [Ozone results in increased oxidation of dimethylselenide] which results in increased expression of ARAP1-AS1 mRNA (PMID 33656867)
- [Ozone results in increased oxidation of dimethylselenide] which results in increased expression of ARAP1-AS2 mRNA (PMID 33656867)
- [Air Pollutants results in increased abundance of Ozone] which affects the expression of ARAP3 mRNA (PMID 35430440)
- [Acrolein co-treated with methacrylaldehyde co-treated with alpha-pinene co-treated with Ozone] results in increased oxidation of ARCN1 mRNA (PMID 32699268)
- [Air Pollutants results in increased abundance of [Acrolein co-treated with methacrylaldehyde co-treated with alpha-pinene co-treated with Ozone]] which results in increased oxidation of ARCN1 mRNA (PMID 32699268)
- [Air Pollutants results in increased abundance of Ozone] which affects the expression of ARCN1 mRNA (PMID 35430440)
- [Volatile Organic Compounds co-treated with Ozone] results in increased oxidation of ARCN1 mRNA (PMID 32699268)
- [Acrolein co-treated with methacrylaldehyde co-treated with alpha-pinene co-treated with Ozone] results in increased expression of AREL1 mRNA (PMID 32699268)
- [Acrolein co-treated with methacrylaldehyde co-treated with Ozone] results in increased expression of AREL1 mRNA (PMID 32845096)
- [Air Pollutants results in increased abundance of [Acrolein co-treated with methacrylaldehyde co-treated with alpha-pinene co-treated with Ozone]] which results in increased expression of AREL1 mRNA (PMID 32699268)
- [Volatile Organic Compounds co-treated with Ozone] results in increased expression of AREL1 mRNA (PMID 32699268)
- [Air Pollutants results in increased abundance of Ozone] which affects the expression of ARFGAP1 mRNA (PMID 35430440)
- [Acrolein co-treated with methacrylaldehyde co-treated with alpha-pinene co-treated with Ozone] results in increased expression of and results in increased oxidation of ARFGAP2 mRNA (PMID 32699268)
- [Air Pollutants results in increased abundance of [Acrolein co-treated with methacrylaldehyde co-treated with alpha-pinene co-treated with Ozone]] which results in increased expression of and results in increased oxidation of ARFGAP2 mRNA (PMID 32699268)
- [Volatile Organic Compounds co-treated with Ozone] results in increased expression of and results in increased oxidation of ARFGAP2 mRNA (PMID 32699268)
- [Acrolein co-treated with methacrylaldehyde co-treated with alpha-pinene co-treated with Ozone] results in increased oxidation of ARFGAP3 mRNA (PMID 32699268)
- [Air Pollutants results in increased abundance of [Acrolein co-treated with methacrylaldehyde co-treated with alpha-pinene co-treated with Ozone]] which results in increased oxidation of ARFGAP3 mRNA (PMID 32699268)
- [Volatile Organic Compounds co-treated with Ozone] results in increased oxidation of ARFGAP3 mRNA (PMID 32699268)
- [Acrolein co-treated with methacrylaldehyde co-treated with alpha-pinene co-treated with Ozone] results in increased oxidation of ARFGEF1 mRNA (PMID 32699268)
- [Air Pollutants results in increased abundance of [Acrolein co-treated with methacrylaldehyde co-treated with alpha-pinene co-treated with Ozone]] which results in increased oxidation of ARFGEF1 mRNA (PMID 32699268)
- [Volatile Organic Compounds co-treated with Ozone] results in increased oxidation of ARFGEF1 mRNA (PMID 32699268)
- [Acrolein co-treated with methacrylaldehyde co-treated with alpha-pinene co-treated with Ozone] results in decreased expression of ARFIP1 mRNA (PMID 32699268)
- [Air Pollutants results in increased abundance of [Acrolein co-treated with methacrylaldehyde co-treated with alpha-pinene co-treated with Ozone]] which results in decreased expression of ARFIP1 mRNA (PMID 32699268)
- [Volatile Organic Compounds co-treated with Ozone] results in decreased expression of ARFIP1 mRNA (PMID 32699268)
- [Acrolein co-treated with methacrylaldehyde co-treated with alpha-pinene co-treated with Ozone] results in increased expression of ARFIP2 mRNA (PMID 32699268)
- [Air Pollutants results in increased abundance of [Acrolein co-treated with methacrylaldehyde co-treated with alpha-pinene co-treated with Ozone]] which results in increased expression of ARFIP2 mRNA (PMID 32699268)
- [Volatile Organic Compounds co-treated with Ozone] results in increased expression of ARFIP2 mRNA (PMID 32699268)
- [Air Pollutants results in increased abundance of Ozone] which affects the expression of ARGLU1 mRNA (PMID 35430440)
- [Acrolein co-treated with methacrylaldehyde co-treated with alpha-pinene co-treated with Ozone] results in increased oxidation of ARHGAP19 mRNA (PMID 32699268)
- [Air Pollutants results in increased abundance of [Acrolein co-treated with methacrylaldehyde co-treated with alpha-pinene co-treated with Ozone]] which results in increased oxidation of ARHGAP19 mRNA (PMID 32699268)
- [Volatile Organic Compounds co-treated with Ozone] results in increased oxidation of ARHGAP19 mRNA (PMID 32699268)
- [Acrolein co-treated with methacrylaldehyde co-treated with Ozone] results in increased oxidation of ARHGAP21 mRNA (PMID 32845096)
- [Acrolein co-treated with methacrylaldehyde co-treated with alpha-pinene co-treated with Ozone] results in decreased expression of ARHGAP23 mRNA (PMID 32699268)
- [Air Pollutants results in increased abundance of [Acrolein co-treated with methacrylaldehyde co-treated with alpha-pinene co-treated with Ozone]] which results in decreased expression of ARHGAP23 mRNA (PMID 32699268)
- [Volatile Organic Compounds co-treated with Ozone] results in decreased expression of ARHGAP23 mRNA (PMID 32699268)
- [Air Pollutants results in increased abundance of Ozone] which affects the expression of ARHGAP24 mRNA (PMID 35430440)
- [Acrolein co-treated with methacrylaldehyde co-treated with alpha-pinene co-treated with Ozone] results in increased oxidation of ARHGAP26 mRNA (PMID 32699268)
- [Air Pollutants results in increased abundance of [Acrolein co-treated with methacrylaldehyde co-treated with alpha-pinene co-treated with Ozone]] which results in increased oxidation of ARHGAP26 mRNA (PMID 32699268)
- [Air Pollutants results in increased abundance of Ozone] which affects the expression of ARHGAP26 mRNA (PMID 35430440)
- [Volatile Organic Compounds co-treated with Ozone] results in increased oxidation of ARHGAP26 mRNA (PMID 32699268)
- [Air Pollutants results in increased abundance of Ozone] which affects the expression of ARHGAP27 mRNA (PMID 35430440)
- [Air Pollutants results in increased abundance of Ozone] which affects the expression of ARHGAP30 mRNA (PMID 35430440)
- [Air Pollutants results in increased abundance of Ozone] which affects the expression of ARHGAP4 mRNA (PMID 35430440)
- [Air Pollutants results in increased abundance of Ozone] which affects the expression of ARHGAP45 mRNA (PMID 35430440)
- [Air Pollutants results in increased abundance of Ozone] which affects the expression of ARHGAP9 mRNA (PMID 35430440)
- [Air Pollutants results in increased abundance of Ozone] which affects the expression of ARHGDIA mRNA (PMID 35430440)
- [Acrolein co-treated with methacrylaldehyde co-treated with alpha-pinene co-treated with Ozone] results in increased oxidation of ARHGDIB mRNA (PMID 32699268)
- [Air Pollutants results in increased abundance of [Acrolein co-treated with methacrylaldehyde co-treated with alpha-pinene co-treated with Ozone]] which results in increased oxidation of ARHGDIB mRNA (PMID 32699268)
- [Volatile Organic Compounds co-treated with Ozone] results in increased oxidation of ARHGDIB mRNA (PMID 32699268)
- [Air Pollutants results in increased abundance of Ozone] which affects the expression of ARHGEF1 mRNA (PMID 35430440)
- [Air Pollutants results in increased abundance of Ozone] which affects the expression of ARHGEF11 mRNA (PMID 35430440)
- [Acrolein co-treated with methacrylaldehyde co-treated with alpha-pinene co-treated with Ozone] results in increased oxidation of ARHGEF16 mRNA (PMID 32699268)
- [Air Pollutants results in increased abundance of [Acrolein co-treated with methacrylaldehyde co-treated with alpha-pinene co-treated with Ozone]] which results in increased oxidation of ARHGEF16 mRNA (PMID 32699268)
- [Volatile Organic Compounds co-treated with Ozone] results in increased oxidation of ARHGEF16 mRNA (PMID 32699268)
- [Air Pollutants results in increased abundance of Ozone] which affects the expression of ARHGEF2 mRNA (PMID 35430440)
- [Air Pollutants results in increased abundance of Ozone] which affects the expression of ARHGEF3 mRNA (PMID 35430440)
- [Air Pollutants results in increased abundance of Ozone] which affects the expression of ARHGEF39 mRNA (PMID 35430440)
- [Air Pollutants results in increased abundance of Ozone] which affects the expression of ARHGEF40 mRNA (PMID 35430440)
- [Air Pollutants results in increased abundance of Ozone] which affects the expression of ARHGEF6 mRNA (PMID 35430440)
- [Acrolein co-treated with methacrylaldehyde co-treated with alpha-pinene co-treated with Ozone] results in decreased expression of ARHGEF9 mRNA (PMID 32699268)
- [Air Pollutants results in increased abundance of [Acrolein co-treated with methacrylaldehyde co-treated with alpha-pinene co-treated with Ozone]] which results in decreased expression of ARHGEF9 mRNA (PMID 32699268)
- [Volatile Organic Compounds co-treated with Ozone] results in decreased expression of ARHGEF9 mRNA (PMID 32699268)
- [Acrolein co-treated with methacrylaldehyde co-treated with alpha-pinene co-treated with Ozone] results in increased oxidation of ARID1B mRNA (PMID 32699268)
- [Air Pollutants results in increased abundance of [Acrolein co-treated with methacrylaldehyde co-treated with alpha-pinene co-treated with Ozone]] which results in increased oxidation of ARID1B mRNA (PMID 32699268)
- [Air Pollutants results in increased abundance of Ozone] which affects the expression of ARID1B mRNA (PMID 35430440)
- [Volatile Organic Compounds co-treated with Ozone] results in increased oxidation of ARID1B mRNA (PMID 32699268)
- [Air Pollutants results in increased abundance of Ozone] which affects the expression of ARID3A mRNA (PMID 35430440)
- [Acrolein co-treated with methacrylaldehyde co-treated with alpha-pinene co-treated with Ozone] results in increased expression of ARID4B mRNA (PMID 32699268)
- [Acrolein co-treated with methacrylaldehyde co-treated with Ozone] results in increased expression of ARID4B mRNA (PMID 32845096)
- [Air Pollutants results in increased abundance of [Acrolein co-treated with methacrylaldehyde co-treated with alpha-pinene co-treated with Ozone]] which results in increased expression of ARID4B mRNA (PMID 32699268)
- [Volatile Organic Compounds co-treated with Ozone] results in increased expression of ARID4B mRNA (PMID 32699268)
- [Acrolein co-treated with methacrylaldehyde co-treated with alpha-pinene co-treated with Ozone] results in decreased expression of ARID5A mRNA (PMID 32699268)
- [Air Pollutants results in increased abundance of [Acrolein co-treated with methacrylaldehyde co-treated with alpha-pinene co-treated with Ozone]] which results in decreased expression of ARID5A mRNA (PMID 32699268)
- [Volatile Organic Compounds co-treated with Ozone] results in decreased expression of ARID5A mRNA (PMID 32699268)
- [Air Pollutants results in increased abundance of Ozone] which affects the expression of ARIH1 mRNA (PMID 35430440)
- [Acrolein co-treated with methacrylaldehyde co-treated with alpha-pinene co-treated with Ozone] results in increased expression of ARIH2 mRNA (PMID 32699268)
- [Air Pollutants results in increased abundance of [Acrolein co-treated with methacrylaldehyde co-treated with alpha-pinene co-treated with Ozone]] which results in increased expression of ARIH2 mRNA (PMID 32699268)
- [Volatile Organic Compounds co-treated with Ozone] results in increased expression of ARIH2 mRNA (PMID 32699268)
- [Air Pollutants results in increased abundance of Ozone] which affects the expression of ARL10 mRNA (PMID 35430440)
- [Air Pollutants results in increased abundance of Ozone] which affects the expression of ARL15 mRNA (PMID 35430440)
- [Acrolein co-treated with methacrylaldehyde co-treated with alpha-pinene co-treated with Ozone] results in decreased expression of ARL5B mRNA (PMID 32699268)
- [Air Pollutants results in increased abundance of [Acrolein co-treated with methacrylaldehyde co-treated with alpha-pinene co-treated with Ozone]] which results in decreased expression of ARL5B mRNA (PMID 32699268)
- [Volatile Organic Compounds co-treated with Ozone] results in decreased expression of ARL5B mRNA (PMID 32699268)
- [Acrolein co-treated with methacrylaldehyde co-treated with alpha-pinene co-treated with Ozone] results in increased expression of ARL6IP4 mRNA (PMID 32699268)
- [Air Pollutants results in increased abundance of [Acrolein co-treated with methacrylaldehyde co-treated with alpha-pinene co-treated with Ozone]] which results in increased expression of ARL6IP4 mRNA (PMID 32699268)
- [Air Pollutants results in increased abundance of Ozone] which affects the expression of ARL6IP4 mRNA (PMID 35430440)
- [Volatile Organic Compounds co-treated with Ozone] results in increased expression of ARL6IP4 mRNA (PMID 32699268)
- [Air Pollutants results in increased abundance of Ozone] which affects the expression of ARL6IP5 mRNA (PMID 35430440)
- [Acrolein co-treated with methacrylaldehyde co-treated with alpha-pinene co-treated with Ozone] results in increased oxidation of ARL8B mRNA (PMID 32699268)
- [Air Pollutants results in increased abundance of [Acrolein co-treated with methacrylaldehyde co-treated with alpha-pinene co-treated with Ozone]] which results in increased oxidation of ARL8B mRNA (PMID 32699268)
- [Volatile Organic Compounds co-treated with Ozone] results in increased oxidation of ARL8B mRNA (PMID 32699268)
- [Air Pollutants results in increased abundance of Ozone] which affects the expression of ARMC5 mRNA (PMID 35430440)
- [Acrolein co-treated with methacrylaldehyde co-treated with alpha-pinene co-treated with Ozone] results in decreased expression of ARMCX2 mRNA (PMID 32699268)
- [Air Pollutants results in increased abundance of [Acrolein co-treated with methacrylaldehyde co-treated with alpha-pinene co-treated with Ozone]] which results in decreased expression of ARMCX2 mRNA (PMID 32699268)
- [Volatile Organic Compounds co-treated with Ozone] results in decreased expression of ARMCX2 mRNA (PMID 32699268)
- [Acrolein co-treated with methacrylaldehyde co-treated with alpha-pinene co-treated with Ozone] results in decreased expression of ARNT mRNA (PMID 32699268)
- [Acrolein co-treated with methacrylaldehyde co-treated with Ozone] results in increased expression of ARNT mRNA (PMID 32845096)
- [Air Pollutants results in increased abundance of [Acrolein co-treated with methacrylaldehyde co-treated with alpha-pinene co-treated with Ozone]] which results in decreased expression of ARNT mRNA (PMID 32699268)
- [Volatile Organic Compounds co-treated with Ozone] results in decreased expression of ARNT mRNA (PMID 32699268)
- [Air Pollutants results in increased abundance of Ozone] which affects the expression of ARPC1A mRNA (PMID 35430440)
- [Acrolein co-treated with methacrylaldehyde co-treated with alpha-pinene co-treated with Ozone] results in increased oxidation of ARPC1B mRNA (PMID 32699268)
- [Acrolein co-treated with methacrylaldehyde co-treated with Ozone] results in increased oxidation of ARPC1B mRNA (PMID 32845096)
- [Air Pollutants results in increased abundance of [Acrolein co-treated with methacrylaldehyde co-treated with alpha-pinene co-treated with Ozone]] which results in increased oxidation of ARPC1B mRNA (PMID 32699268)
- [Volatile Organic Compounds co-treated with Ozone] results in increased oxidation of ARPC1B mRNA (PMID 32699268)
- [Air Pollutants results in increased abundance of Ozone] which affects the expression of ARPC5 mRNA (PMID 35430440)
- [Acrolein co-treated with methacrylaldehyde co-treated with alpha-pinene co-treated with Ozone] results in decreased expression of ARPC5L mRNA (PMID 32699268)
- [Air Pollutants results in increased abundance of [Acrolein co-treated with methacrylaldehyde co-treated with alpha-pinene co-treated with Ozone]] which results in decreased expression of ARPC5L mRNA (PMID 32699268)
- [Volatile Organic Compounds co-treated with Ozone] results in decreased expression of ARPC5L mRNA (PMID 32699268)
- [Acrolein co-treated with methacrylaldehyde co-treated with alpha-pinene co-treated with Ozone] results in increased oxidation of ARPIN-AP3S2 mRNA (PMID 32699268)
- [Air Pollutants results in increased abundance of [Acrolein co-treated with methacrylaldehyde co-treated with alpha-pinene co-treated with Ozone]] which results in increased oxidation of ARPIN-AP3S2 mRNA (PMID 32699268)
- [Volatile Organic Compounds co-treated with Ozone] results in increased oxidation of ARPIN-AP3S2 mRNA (PMID 32699268)
- [Acrolein co-treated with methacrylaldehyde co-treated with alpha-pinene co-treated with Ozone] results in increased expression of ARPP19 mRNA (PMID 32699268)
- [Air Pollutants results in increased abundance of [Acrolein co-treated with methacrylaldehyde co-treated with alpha-pinene co-treated with Ozone]] which results in increased expression of ARPP19 mRNA (PMID 32699268)
- [Volatile Organic Compounds co-treated with Ozone] results in increased expression of ARPP19 mRNA (PMID 32699268)
- [Acrolein co-treated with methacrylaldehyde co-treated with alpha-pinene co-treated with Ozone] results in increased oxidation of ARRB2 mRNA (PMID 32699268)
- [Air Pollutants results in increased abundance of [Acrolein co-treated with methacrylaldehyde co-treated with alpha-pinene co-treated with Ozone]] which results in increased oxidation of ARRB2 mRNA (PMID 32699268)
- [Volatile Organic Compounds co-treated with Ozone] results in increased oxidation of ARRB2 mRNA (PMID 32699268)
- [Air Pollutants results in increased abundance of Ozone] which affects the expression of ARRDC1 mRNA (PMID 35430440)
- [Air Pollutants results in increased abundance of Ozone] which affects the expression of ARSA mRNA (PMID 35430440)
- [Air Pollutants results in increased abundance of Ozone] which affects the expression of ARSG mRNA (PMID 35430440)
- [Acrolein co-treated with methacrylaldehyde co-treated with alpha-pinene co-treated with Ozone] results in increased expression of and results in increased oxidation of ARVCF mRNA (PMID 32699268)
